Organism: Homo sapiens
Source: PhosphoSitePlus regulatory sites

Modified sites with a known effect (1):
- K514 acetylation: GIPGSVFkRTSPFLT | function: protein degradation; enzymatic activity, inhibited | process: carcinogenesis, inhibited; cell growth, inhibited | note: inhibits glycine catabolism and pyrimidine synthesis, suppresses tumorigenesis | PMID 34244482

Protein: GLDC (glycine decarboxylase)
Protein type: Amino Acid Metabolism - glycine, serine and threonine; EC 1.4.4.2; Oxidoreductase
UniProt: P23378
